Regulon: Zur regulon
Species: Bifidobacterium gallicum DSM 20093
Database: RegPrecise 3
Biological process: Zinc homeostasis
Effector: Zinc ion, (Zn2+)
Regulator family: FUR
Regulator locus tag: BIFGAL_01073
Regulog: Zur - Bifidobacteriaceae
Regulator type: Transcription factor
Regulation mode: repressor
Size: 3 genes in 2 operons
Method: comparative genomics reconstruction; positions are relative to the first gene's start codon

Regulated operons:
- znuA. Site: TACTGATAATCATTATCAATT at -285 (score 5.9). Genes: znuA (BIFGAL_00753): Zinc ABC transporter, periplasmic-binding protein ZnuA.
- znuC-znuB. Site: AAATGGGAATGATTGTCAATA at -103 (score 6). Genes: znuC (BIFGAL_00364): Zinc ABC transporter, ATP-binding protein ZnuC; znuB (BIFGAL_00365): Zinc ABC transporter, inner membrane permease protein ZnuB.
